Pathway figure: Multiple pathways that mediate pyroptosis
Paper: Role of pyroptosis in cardiovascular disease. Zeng Zhaolin, et al. Cell Prolif. 2019 Mar;52(2):e12563. PMC6496801, F2
Text mining of the figure suggests these Homo sapiens genes: FADD, BRCC3, NLRP12, NEK7, NLRP3, TRAF6, TXNIP, MYD88, AIM2, GSDMD, TLR4, RHOA, IRF7, TYK2, IRF9

Caption: Multiple pathways that mediate pyroptosis. Various factors can activate the inflammasome to trigger pyroptosis. (1) Non‐pathogen stimulating factors such as hyperlipidaemia/hyperglycaemia activate the NLRP3 inflammasome through danger‐associated molecular patterns (DAMPs). NLRP3 interacts with ASC through an N‐terminal PYD domain, which then recruits pro–caspase‐1, promoting the maturation and release of IL‐1β and IL‐18. (2) Pathogen‐stimulated activation of PRRs, such TLR4, activates NF‐κB, leading to the transcription and translation of NLRP3 and then triggers pyroptosis. (3) The AIM2 inflammasome can directly bind double‐stranded DNA (dsDNA) via its HIN200 domain. Binding of dsDNA, leads to AIM2 oligomerization and the recruitment of the adaptor ASC via PYD‐PYD interactions. Once activated, the inflammasomes act as platforms to trigger caspase‐1 expression and the subsequent release of cytokines and pyroptosis. (4) Upon activation of the pyrin inflammasome, pyrin responds to disturbances in cytoplasmic homeostasis caused by infections, and the subsequent inactivation of the RhoA GTPase leads to pyrin activation, inflammasome assembly and pyroptotic cell death. (5) Oxidative stress‐induced phagocytosis of particles or live pathogens leads to lysosome rupture, releasing cathepsin B (CSTB), which facilitates the interaction between NLRP3 and ASC, thereby inducing pyroptosis. (6) The adipokine visfatin activates the NLRP3 inflammasome to trigger inflammasome activation directly or indirectly through an uncharacterized pathway, especially in obesity‐related diseases
